Acetylmuramyl-Alanyl-Isoglutamine
Mus musculus, Comparative Toxicogenomics Database, MeSH D000119

Acetylmuramyl-Alanyl-Isoglutamine analog results in increased activity of protein:
- B2m, Tlr2, Tlr4 (PMID 15905553)

Acetylmuramyl-Alanyl-Isoglutamine analog results in increased secretion of protein:
- Il12b, Il6, Tnf (PMID 15905553)

Acetylmuramyl-Alanyl-Isoglutamine results in increased cleavage of protein:
- Casp1 (PMID 36577999)

Acetylmuramyl-Alanyl-Isoglutamine affects the expression of protein:
- Il1b (PMID 19897531)

Acetylmuramyl-Alanyl-Isoglutamine results in increased secretion of protein:
- Il1b (PMID 21282739)

Acetylmuramyl-Alanyl-Isoglutamine results in decreased expression of protein:
- Socs1 (PMID 19897531)

Interactions in context:
- lonidamine inhibits the reaction [Acetylmuramyl-Alanyl-Isoglutamine results in increased cleavage of CASP1 protein] (PMID 36577999)
- Acetylmuramyl-Alanyl-Isoglutamine promotes the reaction [Lipopolysaccharides results in increased expression of IFNG protein] (PMID 19897531)
- Acetylmuramyl-Alanyl-Isoglutamine promotes the reaction [Lipopolysaccharides results in increased expression of IL12B protein] (PMID 19897531)
- [Pamidronate results in increased susceptibility to Acetylmuramyl-Alanyl-Isoglutamine] which results in increased secretion of IL18 protein (PMID 21282739)
- IL1A protein results in increased susceptibility to Acetylmuramyl-Alanyl-Isoglutamine (PMID 19897531)
- geraniol inhibits the reaction [[Pamidronate co-treated with Acetylmuramyl-Alanyl-Isoglutamine] results in increased secretion of IL1B protein] (PMID 21282739)
- IL1B protein results in increased susceptibility to Acetylmuramyl-Alanyl-Isoglutamine (PMID 19897531)
- lonidamine inhibits the reaction [Acetylmuramyl-Alanyl-Isoglutamine results in increased secretion of IL1B protein] (PMID 36577999)
- [Pamidronate co-treated with Acetylmuramyl-Alanyl-Isoglutamine] results in increased secretion of IL1B protein (PMID 21282739)
- MYD88 protein results in increased susceptibility to Acetylmuramyl-Alanyl-Isoglutamine analog (PMID 15905553)
- TLR2 protein results in increased susceptibility to Acetylmuramyl-Alanyl-Isoglutamine analog (PMID 15905553)
- TLR4 protein results in increased susceptibility to Acetylmuramyl-Alanyl-Isoglutamine analog (PMID 15905553)
- Acetylmuramyl-Alanyl-Isoglutamine promotes the reaction [Lipopolysaccharides results in increased expression of TNF protein] (PMID 19897531)
- Plant Extracts inhibits the reaction [Acetylmuramyl-Alanyl-Isoglutamine results in increased expression of TNF protein] (PMID 17568627)
- TNF protein results in increased susceptibility to Acetylmuramyl-Alanyl-Isoglutamine (PMID 19897531)

Effects on cell and tissue processes:
- Acetylmuramyl-Alanyl-Isoglutamine results in increased acute-phase response, in Serum (PMID 21282739)
- geraniol inhibits the reaction [[Pamidronate co-treated with Acetylmuramyl-Alanyl-Isoglutamine] results in increased acute-phase response], in Serum (PMID 21282739)
- [Pamidronate co-treated with Acetylmuramyl-Alanyl-Isoglutamine] results in increased acute-phase response, in Serum (PMID 21282739)
- [Pamidronate results in increased susceptibility to Acetylmuramyl-Alanyl-Isoglutamine] which results in increased acute-phase response, in Serum (PMID 21282739)
- [Pamidronate co-treated with Acetylmuramyl-Alanyl-Isoglutamine] affects cholesterol biosynthetic process, in Serum (PMID 21282739)
- [Pamidronate results in increased susceptibility to Acetylmuramyl-Alanyl-Isoglutamine] which affects cholesterol biosynthetic process, in Serum (PMID 21282739)
- [[Pamidronate results in increased susceptibility to Acetylmuramyl-Alanyl-Isoglutamine] which affects cholesterol biosynthetic process] which results in decreased abundance of Cholesterol, in Serum (PMID 21282739)
- Acetylmuramyl-Alanyl-Isoglutamine affects cholesterol metabolic process, in Serum (PMID 21282739)
- [Acetylmuramyl-Alanyl-Isoglutamine affects cholesterol metabolic process] which results in decreased abundance of Cholesterol, in Serum (PMID 21282739)
- Acetylmuramyl-Alanyl-Isoglutamine promotes the reaction [Pamidronate affects cholesterol metabolic process], in Serum (PMID 21282739)
- Acetylmuramyl-Alanyl-Isoglutamine promotes the reaction [[Pamidronate affects cholesterol metabolic process] which results in decreased abundance of Cholesterol], in Serum (PMID 21282739)
- geraniol inhibits the reaction [[Pamidronate co-treated with Acetylmuramyl-Alanyl-Isoglutamine] affects cholesterol metabolic process], in Serum (PMID 21282739)
- [geraniol inhibits the reaction [[Pamidronate co-treated with Acetylmuramyl-Alanyl-Isoglutamine] affects cholesterol metabolic process]] which results in decreased abundance of Cholesterol, in Serum (PMID 21282739)
